# gba-3, Protein GBA-3 (Caenorhabditis elegans)

Lipid-related gene in the LIPID MAPS Proteome Database (LMP007999). Gene ID 178535. UniProt G5ECR8.

Synonyms: CELE_F11E6.1
Alternate names: Protein GBA-3
EC Number: 3.2.1.45
Catalytic Activity: D-glucosyl-N-acylsphingosine + H(2)O = D- glucose + N-acylsphingosine.
Pathway: Lipid metabolism; sphingolipid metabolism.
Similarity: Belongs to the glycosyl hydrolase 30 family. {ECO:0000305}.
KEGG pathways: Lysosome; Metabolic pathways; Sphingolipid metabolism
GO function: glucosylceramidase activity (IEA)
GO process: carbohydrate metabolic process (IEA); sphingolipid metabolic process (IEA)
Domains: Glycoside hydrolase superfamily; Glycoside hydrolase, catalytic domain; Glycoside hydrolase, family 30